3alpha,7alpha,12alpha-trihydroxy-24-oxo-5beta-cholestan-26-oyl-CoA(4-) (Homo sapiens): relations recorded in Recon X
Pathway Commons derived these pairs by rule from the database's reactions. Any PMIDs belong to those reactions, and may not test the pair.

3alpha,7alpha,12alpha-trihydroxy-24-oxo-5beta-cholestan-26-oyl-CoA(4-) is produced from 3alpha,7alpha,12alpha,24-tetrahydroxy-5beta-cholestan-26-oyl-CoA [PMID 11330072]; 3alpha,7alpha,12alpha-trihydroxy-5beta-cholest-24-en-26-oyl-CoA.
3alpha,7alpha,12alpha-trihydroxy-24-oxo-5beta-cholestan-26-oyl-CoA(4-) is used to produce choloyl-CoA(4-); propionyl-CoA(4-).
3alpha,7alpha,12alpha-trihydroxy-24-oxo-5beta-cholestan-26-oyl-CoA(4-) reacts with coenzyme A(4-).